Organism: Homo sapiens
Source: UniProt family, subfamily

Members (5):
1. CEBPA, CEBPB, CEBPD, CEBPE, CEBPG

Category: C/EBP